Participants:
- N-hexadecanoyl-(4R)-hydroxysphinganine [N-hexadecanoylphytosphingosine] (inside): CHEBI:65107; formula C34H69NO4, charge 0; SMILES CCCCCCCCCCCCCCCC(=O)N[C@@H](CO)[C@H](O)[C@H](O)CCCCCCCCCCCCCC
- N-hexadecanoyl-(4R)-hydroxysphinganine [N-hexadecanoylphytosphingosine] (outside): CHEBI:65107; formula C34H69NO4, charge 0; SMILES CCCCCCCCCCCCCCCC(=O)N[C@@H](CO)[C@H](O)[C@H](O)CCCCCCCCCCCCCC
Reaction SMILES (left to right): CCCCCCCCCCCCCCCC(=O)N[C@@H](CO)[C@H](O)[C@H](O)CCCCCCCCCCCCCC>>CCCCCCCCCCCCCCCC(=O)N[C@@H](CO)[C@H](O)[C@H](O)CCCCCCCCCCCCCC
Status: approved, transport across a membrane, chemically balanced.

Enzymes curated in Swiss-Prot (5 proteins, 5 organisms):
- Homo sapiens (Human): CERT1, Ceramide transfer protein (Q9Y5P4; experimental; PMID:15596449)
- Bos taurus (Bovine): CERT1, Ceramide transfer protein (Q9GKI7; by similarity)
- Cricetulus griseus (Chinese hamster) (Cricetulus barabensis griseus): CERT1, Ceramide transfer protein (Q6VVX2; by similarity)
- Mus musculus (Mouse): Cert1, Ceramide transfer protein (Q9EQG9; by similarity)
- Pongo abelii (Sumatran orangutan) (Pongo pygmaeus abelii): CERT1, Ceramide transfer protein (Q5R6M6; by similarity)

Literature: PMID:15596449

These participants make up RHEA:86015: N-hexadecanoyl-(4R)-hydroxysphinganine(in) = N-hexadecanoyl-(4R)-hydroxysphinganine(out)
Specific form of: an N-acyl-(4R)-4-hydroxysphinganine(in) = an N-acyl-(4R)-4-hydroxysphinganine(out) (RHEA:86019)
